RHEA:63580: 20-hydroxyecdysone 22-phosphate + H2O = 20-hydroxyecdysone + phosphate

Left side:
- 20-hydroxyecdysone 22-phosphate [20-hydroxyecdysone 22-phosphate(2−)]: CHEBI:147382; formula C27H43O10P, charge -2; SMILES CC(C)(O)CC[C@@H](OP(=O)([O-])[O-])[C@](C)(O)[C@H]1CC[C@@]2(O)C3=CC(=O)[C@@H]4C[C@@H](O)[C@@H](O)C[C@]4(C)[C@H]3CC[C@]12C
- H2O [water]: CHEBI:15377; formula H2O, charge 0; SMILES O
Right side:
- 20-hydroxyecdysone: CHEBI:16587; formula C27H44O7, charge 0; SMILES CC(C)(O)CC[C@@H](O)[C@](C)(O)[C@H]1CC[C@@]2(O)C3=CC(=O)[C@@H]4C[C@@H](O)[C@@H](O)C[C@]4(C)[C@H]3CC[C@]12C
- phosphate [hydrogenphosphate]: CHEBI:43474; formula HO4P, charge -2; SMILES O=P([O-])([O-])O
Reaction SMILES (left to right): [H][C@]1([C@@](C)(O)[C@@H](CCC(C)(C)O)OP(=O)([O-])[O-])CC[C@@]2(O)/C3=C/C(=O)[C@]4([H])C[C@@H](O)[C@@H](O)C[C@]4(C)[C@@]3([H])CC[C@]12C.[H]O[H]>>[H][C@]1([C@@](C)(O)[C@H](O)CCC(C)(C)O)CC[C@@]2(O)C3=CC(=O)[C@]4([H])C[C@@H](O)[C@@H](O)C[C@]4(C)[C@@]3([H])CC[C@]12C.O=P([O-])([O-])O
Status: approved, chemically balanced.
Gene Ontology function: GO:0102531 ecdysteroid-phosphate phosphatase activity

Enzymes curated in Swiss-Prot (2 proteins, 2 organisms):
- Bombyx mori (Silk moth): EPP, Ecdysteroid-phosphate phosphatase (Q7YTB0; experimental; PMID:12721294)
- Drosophila melanogaster (Fruit fly): Epp, Ecdysteroid-phosphate phosphatase (Q9VCE9; by similarity)

Literature: PMID:18937503, PMID:12721294
